MNXR184120: reaction in the MetaNetX namespace

Reaction: MONOMER0-4142 + a ubiquinol = DSBBPROT-MONOMER + a ubiquinone
Not balanced or not checked.
Compounds:
- MONOMER0-4142 (MNXM1101081; seedM:cpd36781), C10H13N4O4S2*4, charge 1, SMILES [*][NH2+][C@H]1CSSC[C@@H](C([*])=O)NC(=O)[C@H]([*])NC(=O)[C@H]([*])NC1=O
- a ubiquinol (MNXM732273; metacycM:Ubiquinols), C14H19O4*, charge 0, SMILES [*]C/C(C)=C/CC1=C(C)C(O)=C(OC)C(OC)=C1O
- DSBBPROT-MONOMER (MNXM1101103; seedM:cpd36866), C10H14N4O4S2*4, charge 0, SMILES [*][NH2+][C@@H](C[S-])C(=O)N[C@@H]([*])C(=O)N[C@@H]([*])C(=O)N[C@@H](CS)C([*])=O
- a ubiquinone (MNXM731778; metacycM:Ubiquinones), C14H17O4*, charge 0, SMILES [*]C/C(C)=C/CC1=C(C)C(=O)C(OC)=C(OC)C1=O

The same reaction in each source database:
- ModelSEED rxn41568: Ubiquinones + DSBBPROT-MONOMER = Ubiquinols + MONOMER0-4142
